Rengyol
KEGG compound C17527

## Properties
Formula: C8H16O3
Exact mass: 160.1099
Mol weight: 160.21

## Cross-references
PubChem: 96023872
ChEBI: 81160
J-GLOBAL: J657.793H
